Lysine metabolism in an organism that the file does not name
Subsystem of Published model iCB925, a genome-scale metabolic model of an organism that the file does not name. It holds 2 reactions and 2 genes.
The model file names no subsystems; reactions are grouped by the subsystem or pathway that their identifiers have in BiGG, VMH, KEGG or MetaCyc, so a group may be only a fragment of its pathway.

1. 2 aminoadipate transaminase (AATA), EC 2.6.1.39
   2oxoadp + glu-L <-> L2aadp + akg  (cytoplasm)
   Genes: Cbei_2083

2. HACNH
   b124tc + h2o <-> hicit  (cytoplasm)
   Genes: Cbei_0070

Genes: Cbei_2083, Cbei_0070